Organism: Homo sapiens

Regulation collected from pathway and interaction resources:
1. AMFR (E3 ubiquitin-protein ligase AMFR) inhibits [this gene product] [SIGNOR; PMID 21507957]
2. SYVN1 (E3 ubiquitin-protein ligase synoviolin) inhibits [this gene product] [SIGNOR; PMID 21507957]
3. Signalling regulators without a cited paper, each activates [this gene product]: MAX, MYC [Wang]
4. AR (Androgen receptor) regulates transcription of [this gene product] [DoRothEA-reviews, DoRothEA confidence A; PMID 17721441]
5. MYC (Myc proto-oncogene protein) induces transcription of [this gene product] [Pavlidis2021; PMID 19442737]
6. hsa-miR-21 targets the mRNA of [this gene product] [miRTarBase; PMID 22464652]
7. Binding partners, no direction known: PLAT [HPRD, SPIKE; PMID 12228252, 12354288, 16189514]

Intercellular roles and location: ecm, ecm regulator, extracellular, intracellular, secreted

Target: SERPINI1
Identifier: Q99574
Protein name: Neuroserpin